A biochemical reaction

Equation:
3-Methoxy-4-hydroxyphenylacetaldehyde + NADP+ + H2O <=> Homovanillate + NADPH + H+

Compounds:
* H2O (C00001, H2O)
* NADPH (C00005, C21H30N7O17P3)
* NADP+ (C00006, C21H29N7O17P3)
* H+ (C00080, H)
* 3-Methoxy-4-hydroxyphenylacetaldehyde (C05581, C9H10O3)
* Homovanillate (C05582, C9H10O4)

Substrate-product pairs:
* NADPH / NADP+ (RC00001)
* 3-Methoxy-4-hydroxyphenylacetaldehyde / Homovanillate (RC00080)

Pathways:
* Tyrosine metabolism (map00350)
* Metabolic pathways (map01100)

The reaction described above: 3-methoxy-4-hydroxyphenylacetaldehyde:NADP+ oxidoreductase
KEGG reaction R04889

Enzymes:
* aldehyde dehydrogenase [NAD(P)+] (EC 1.2.1.5)

Orthologs:
* aldehyde dehydrogenase (NAD(P)+) (ALDH3, K00129): human ALDH3A1, ALDH1A3, ALDH3B1, ALDH3B2

Comment:
* see R04888 (NADPH)
